Pathway figure: Role and mechanism played by Irisin in atherosclerosis
Paper: Irisin, the Myokine: Guardian and Mediator in Cardiovascular System. Tian Lan, et al. Endocrinol Diabetes Metab. 2025 Nov;8(6). PMC12628017, F4
Candidate Homo sapiens genes, from OCR of the figure and alias matching: PPARGC1A, FNDC5, CCL2, PRKAA1, PRKAA2, PRKAB1, PRKAB2, PRKAG1, PRKAG2, PRKAG3, AKT1, AKT2, AKT3, VCAM1, CRK, MAPK14, MAPK1, AIMP2, GRAP2, AHSA1, POLDIP2, MAPK11, MAPK12, MAPK13, MAPK3, MAPK8, MAPK9, MAPK10

Caption: The role and mechanism played by Irisin in atherosclerosis. The role of Irisin in atherosclerosis is multifaceted and involves several key mechanisms. First, Irisin regulates VCAM‐1 to initiate leucocyte adhesion and MCP‐1 to mediate their migration, jointly suppressing the inflammatory cascade to inhibit vascular inflammation and improve endothelial dysfunction. Second, in terms of oxidative stress, Irisin activates the AMPK and AKT pathways, leading to a reduction in ROS generation. Finally, in relation to cell apoptosis, Irisin modulates apoptotic factors and suppresses the ROS/p38 MAPK/NF‐κB signalling pathway. The figure was created using Figdraw
